Class: enzyme

Ligands:
- Endogenous: isopentenyl diphosphate (inhibitor, inhibition; pKi 6.2; human; PMID 4021811)
- Approved drug: alendronate (inhibitor, inhibition; pIC50 6.3; human; PMID 10620343)
- Approved drug: alendronate (inhibitor, inhibition, selective; pIC50 7.3; human; PMID 11160603)
- Approved drug: ibandronic acid (inhibitor, inhibition; pIC50 5.1; rat; PMID 18325729)
- Approved drug: ibandronic acid (inhibitor, inhibition, selective; pKi 6.7; human; PMID 18327899)
- Approved drug: pamidronic acid (inhibitor, inhibition, selective; pIC50 6.7; human; PMID 18327899)
- Approved drug: risedronate (inhibitor, inhibition; pIC50 8.2; human; PMID 18327899)
- Approved drug: risedronate (inhibitor, inhibition; pKi 7.1; human; PMID 18327899)
- Approved drug: risedronate (inhibitor, inhibition; pIC50 6.3; human; PMID 18327899)
- Approved drug: risedronate (inhibitor, inhibition; pKi 9.4; human; PMID 18327899)
- Approved drug: risedronate (inhibitor, inhibition; pIC50 8.4; human; PMID 10620343)
- Approved drug: risedronate (inhibitor, inhibition; pIC50 8.2; human; PMID 11160603)
- Approved drug: risedronate (inhibitor, inhibition, selective; pIC50 8.0; human; PMID 11160603)
- Approved drug: zoledronic acid (inhibitor, inhibition; pIC50 8.4; human; PMID 18327899)
- Approved drug: zoledronic acid (inhibitor, inhibition; pIC50 6.3; rat; PMID 18325729)
- Approved drug: zoledronic acid (inhibitor, inhibition; pIC50 6.3; human; PMID 18327899)
- Approved drug: zoledronic acid (inhibitor, inhibition; pKi 7.1; human; PMID 18327899)
- Approved drug: zoledronic acid (inhibitor, inhibition; pKi 10.1; human; PMID 18327899)
- Approved drug: zoledronic acid (inhibitor, inhibition; pIC50 8.4; human; PMID 18937434)
- NE10575 (inhibitor, inhibition; pIC50 5.8; human; PMID 18327899)
- NE10575 (inhibitor, inhibition; pIC50 7.7; human; PMID 18327899)
- NE10575 (inhibitor, inhibition; pKi 8.4; human; PMID 18327899)
- NE10575 (inhibitor, inhibition; pKi 6.8; human; PMID 18327899)
- NE10790 (inhibitor, inhibition; pKi 7.0; human; PMID 18327899)
- NE10790 (inhibitor, inhibition; pKi 4.2; human; PMID 18327899)
- NE11808 (inhibitor, inhibition; pKi 8.6; human; PMID 18327899)
- NE11808 (inhibitor, inhibition; pKi 7.4; human; PMID 18327899)
- NE11808 (inhibitor, inhibition; pIC50 6.7; human; PMID 18327899)
- NE11808 (inhibitor, inhibition; pIC50 7.8; human; PMID 18327899)
- NE21650 (inhibitor, inhibition; pIC50 7.7; human; PMID 18327899)
- NE21650 (inhibitor, inhibition; pIC50 6.4; human; PMID 18327899)
- NE21650 (inhibitor, inhibition; pKi 7.2; human; PMID 18327899)
- NE21650 (inhibitor, inhibition; pKi 8.5; human; PMID 18327899)
- NE58018 (inhibitor, inhibition; pIC50 8.0; human; PMID 18327899)
- NE58018 (inhibitor, inhibition; pIC50 6.5; human; PMID 18327899)
- NE58018 (inhibitor, inhibition; pKi 9.1; human; PMID 18327899)
- NE58018 (inhibitor, inhibition; pKi 7.2; human; PMID 18327899)
- NE58027 (inhibitor, inhibition; pKi 6.9; human; PMID 18327899)
- NE58027 (inhibitor, inhibition; pKi 8.8; human; PMID 18327899)
- NE58027 (inhibitor, inhibition; pIC50 6.2; human; PMID 18327899)
- NE58027 (inhibitor, inhibition; pIC50 7.9; human; PMID 18327899)
- NE58043 (inhibitor, inhibition; pIC50 6.8; human; PMID 18327899)
- NE58043 (inhibitor, inhibition; pIC50 7.5; human; PMID 18327899)
- NE58043 (inhibitor, inhibition; pKi 7.5; human; PMID 18327899)
- NE58043 (inhibitor, inhibition; pKi 8.1; human; PMID 18327899)
- NE58062 (inhibitor, inhibition; pIC50 6.3; human; PMID 18327899)
- NE58062 (inhibitor, inhibition; pKi 9.0; human; PMID 18327899)
- NE58062 (inhibitor, inhibition; pKi 7.1; human; PMID 18327899)
- NE58062 (inhibitor, inhibition; pIC50 8.0; human; PMID 18327899)
- NE97220 (inhibitor, inhibition; pIC50 8.2; human; PMID 18327899)
- NE97220 (inhibitor, inhibition; pKi 7.9; human; PMID 18327899)
- NE97220 (inhibitor, inhibition; pIC50 7.1; human; PMID 18327899)
- NE97220 (inhibitor, inhibition; pKi 9.0; human; PMID 18327899)
- cimadronate (inhibitor, inhibition; pIC50 6.4; human; PMID 18327899)
- cimadronate (inhibitor, inhibition; pKi 8.0; human; PMID 18327899)
- cimadronate (inhibitor, inhibition; pKi 7.2; human; PMID 18327899)
- cimadronate (inhibitor, inhibition; pIC50 7.2; human; PMID 18327899)
- compound 2 [PMID: 18295483] (inhibitor, inhibition; pIC50 5.1; human; PMID 18295483)
- compound 31 [PMID: 17963374] (inhibitor, inhibition; pIC50 6.5; human; PMID 17963374)
- compound 5e [PMID: 17975902] (inhibitor, inhibition; pIC50 7.8; human; PMID 17975902)
- diphosphoric acid (inhibitor, inhibition; pKi 7.4; human; PMID 18327899)
- diphosphoric acid (inhibitor, inhibition; pKi 4.5; human; PMID 18327899)
- geranyl biphosphonate (inhibitor, inhibition; pIC50 4.7; human; PMID 18308574)
- minodronic acid (inhibitor, inhibition; pIC50 8.5; human; PMID 20394422)
- piridronic acid (inhibitor, inhibition; pKi 8.3; human; PMID 18327899)
- piridronic acid (inhibitor, inhibition; pIC50 6.6; human; PMID 18327899)
- piridronic acid (inhibitor, inhibition; pKi 7.4; human; PMID 18327899)
- piridronic acid (inhibitor, inhibition; pIC50 7.5; human; PMID 18327899)

Target: farnesyl diphosphate synthase
Family: Lanosterol biosynthesis pathway
Genes: human FDPS; mouse Fdps; rat Fdps